Reaction: H(+) + dADP + phosphoenolpyruvate = pyruvate + dATP
Mass and charge balanced.
Compounds:
- H(+) (MNXM1; mnx:PROTON), H, charge 1, SMILES [H+]
- dADP (MNXM735047; chebi:57667), C10H12N5O9P2, charge -3, SMILES NC1=NC=NC2=C1N=CN2[C@H]1C[C@H](O)[C@@H](COP(=O)([O-])OP(=O)([O-])[O-])O1
- phosphoenolpyruvate (MNXM73; chebi:58702), C3H2O6P, charge -3, SMILES C=C(OP(=O)([O-])[O-])C(=O)[O-]
- pyruvate (MNXM23; chebi:15361), C3H3O3, charge -1, SMILES CC(=O)C(=O)[O-]
- dATP (MNXM286; chebi:61404), C10H12N5O12P3, charge -4, SMILES NC1=NC=NC2=C1N=CN2[C@H]1C[C@H](O)[C@@H](COP(=O)([O-])OP(=O)([O-])OP(=O)([O-])[O-])O1

The same reaction in each source database:
- BiGG: Pyruvate + DATP C10H12N5O12P3 = H+ + Phosphoenolpyruvate + DADP C10H12N5O9P2
- BiGG: DATP C10H12N5O12P3 + Pyruvate = DADP C10H12N5O9P2 + H+ + Phosphoenolpyruvate
- KEGG: dATP + Pyruvate <=> dADP + Phosphoenolpyruvate
- MetaCyc: pyruvate + dATP <= phosphoenolpyruvate + dADP + H+
- Rhea: dATP + pyruvate = dADP + phosphoenolpyruvate + H(+)
- SABIO-RK: Pyruvate + dATP = Phosphoenolpyruvate + dADP
- ModelSEED: Pyruvate + dATP = Phosphoenolpyruvate + H+ + dADP
- ModelSEED: Phosphoenolpyruvate + H+ + dADP = Pyruvate + dATP
- VMH: h + Phosphoenolpyruvate + dADP => Pyruvate + dATP

Names: DATP:pyruvate 2-O-phosphotransferase; DATP:pyruvate O2-phosphotransferase Purine metabolism; dATP:pyruvate 2-O-phosphotransferase; R01138; dATP:pyruvate O2-phosphotransferase; rxn627_p; R_DAPOP; pyruvate kinase
EC numbers: 2.7.1.40 (pyruvate kinase)
Source identifiers: BiGG DAPOP, BiGG r0280, KEGG R01138, MetaCyc RXN-14192, Rhea 30727, SABIO-RK 57, ModelSEED rxn00840, ModelSEED rxn32700, ModelSEED rxn35439, VMH r0280
MetaNetX MNXR97145
